Valine, leucine and isoleucine biosynthesis in an unnamed organism
Subsystem of iKS1317 (BioModels BIOMD0000001087), a genome-scale metabolic model of an unnamed organism. It holds 24 reactions and 20 genes.
The model assigns no subsystems; reactions are grouped by the KEGG pathway of their KEGG reaction, so a group may be only a fragment of its pathway.

1. acetolactate synthase (ACLS), EC 2.2.1.6
   H+ + 2 Pyruvate -> (S)-2-Acetolactate + CO2  (cytoplasm)
   Genes: (SCO5512 or SCC57A.40c or SCO6584) and ilvH

2. (S)-2-Acetolactate methylmutase (KARI_3hmoa), EC 5.4.99.3
   (S)-2-Acetolactate <-> 3-Hydroxy-3-methyl-2-oxobutanoic acid  (cytoplasm)
   Genes: SCO5514 or SCO7154

3. (R)-2,3-Dihydroxy-3-methylbutanoate:NADP+ oxidoreductase (isomerizing) (KARI_23dhmb), EC 1.1.1.86
   (R)-2,3-Dihydroxy-3-methylbutanoate + NADP+ <-> 3-Hydroxy-3-methyl-2-oxobutanoic acid + H+ + NADPH  (cytoplasm)
   Genes: SCO5514 or SCO7154

4. dihydroxy-acid dehydratase (2,3-dihydroxy-3-methylbutanoate) (DHAD1), EC 4.2.1.9
   (R)-2,3-Dihydroxy-3-methylbutanoate -> 3-Methyl-2-oxobutanoate + H2O  (cytoplasm)
   Genes: SCG11A.07c or SCI7.06c or SCE7.12c

5. 2-isopropylmalate synthase (IPPS), EC 2.3.3.13
   3-Methyl-2-oxobutanoate + Acetyl-CoA + H2O -> 3-Carboxy-3-hydroxy-4-methylpentanoate + CoA + H+  (cytoplasm)
   Genes: SCO2528 or SC1C2.10

6. 2-isopropylmalate hydratase (IPPMIb), EC 4.2.1.33
   2-Isopropylmaleate + H2O <-> 3-Carboxy-3-hydroxy-4-methylpentanoate  (cytoplasm)
   Genes: leuC and leuD

7. valine transaminase (VALTA), EC 2.6.1.42
   3-Methyl-2-oxobutanoate + L-Glutamate -> 2-Oxoglutarate + L-Valine  (cytoplasm)
   Genes: SCL11.02c or ilvE

8. valine dehydrogenase (NAD, irreversible) (VALDHr), EC 1.4.1.23
   H2O + NAD+ + L-Valine -> 3-Methyl-2-oxobutanoate + H+ + NADH + Ammonium  (cytoplasm)
   Genes: SCO4089

9. Dihydroxy-acid dehydratase (2,3-dihydroxy-3-methylpentanoate) (DHAD2), EC 4.2.1.9
   (R)-2,3-Dihydroxy-3-methylpentanoate -> (S)-3-Methyl-2-oxopentanoate + H2O  (cytoplasm)
   Genes: SCG11A.07c or SCI7.06c or SCE7.12c

10. isoleucine transaminase (ILETA), EC 2.6.1.42
   (S)-3-Methyl-2-oxopentanoate + L-Glutamate -> 2-Oxoglutarate + L-Isoleucine  (cytoplasm)
   Genes: SCL11.02c or ilvE

11. isoleucine dehydrogenase (NAD, irreversible) (ILEDHr), EC 1.4.1.9
   H2O + L-Isoleucine + NAD+ -> (S)-3-Methyl-2-oxopentanoate + H+ + NADH + Ammonium  (cytoplasm)
   Genes: SCO4089

12. 3-isopropylmalate dehydrogenase (IPMD), EC 1.1.1.85
   3-Carboxy-2-hydroxy-4-methylpentanoate + NAD+ -> 3-Carboxy-4-methyl-2-oxopentanoate + H+ + NADH  (cytoplasm)
   Genes: leuB

13. 2-Oxo-4-methyl-3-carboxypentanoate decarboxylation (OMCDC), EC 1.1.1.85
   3-Carboxy-4-methyl-2-oxopentanoate + H+ -> 4-Methyl-2-oxopentanoate + CO2  (cytoplasm)
   Genes: leuB

14. leucine transaminase (LEUTA), EC 2.6.1.42
   4-Methyl-2-oxopentanoate + L-Glutamate -> 2-Oxoglutarate + L-Leucine  (cytoplasm)
   Genes: SCL11.02c or ilvE

15. L-leucine:NAD+ oxidoreductase (deaminating) (LLEUDr), EC 1.4.1.9
   H2O + L-Leucine + NAD+ -> 4-Methyl-2-oxopentanoate + H+ + NADH + Ammonium  (cytoplasm)
   Genes: SCO4089

16. 3-isopropylmalate dehydratase (IPPMIa), EC 4.2.1.33
   3-Carboxy-2-hydroxy-4-methylpentanoate <-> 2-Isopropylmaleate + H2O  (cytoplasm)
   Genes: leuC and leuD

17. L-threonine deaminase (THRD_L), EC 4.3.1.19
   L-Threonine -> 2-Oxobutanoate + Ammonium  (cytoplasm)
   Genes: SCF43A.11c or 2SCK31.22 or SCO7292

18. 2-aceto-2-hydroxybutanoate synthase (ACHBS), EC 2.2.1.6
   2-Oxobutanoate + H+ + Pyruvate -> (S)-2-Aceto-2-hydroxybutanoate + CO2  (cytoplasm)
   Genes: (SCO5512 or SCC57A.40c or SCO6584) and ilvH

19. (S)-2-Aceto-2-hydroxybutanoate:NADP+ oxidoreductase (isomerizing) (KARI), EC 5.4.99.3
   (S)-2-Aceto-2-hydroxybutanoate <-> (R)-3-Hydroxy-3-methyl-2-oxopentanoate  (cytoplasm)
   Genes: SCO5514 or SCO7154

20. (R)-2,3-Dihydroxy-3-methylpentanoate:NADP+ oxidoreductase (isomerizing) (KARI_23dhmp), EC 1.1.1.86
   (R)-2,3-Dihydroxy-3-methylpentanoate + NADP+ <-> (R)-3-Hydroxy-3-methyl-2-oxopentanoate + H+ + NADPH  (cytoplasm)
   Genes: SCO5514 or SCO7154

21. (2R,3S)-3-methylmalate:NAD+ oxidoreductase (ERTHMMOR), EC 1.1.1.85
   2-Oxobutanoate + CO2 + H+ + NADH <-> NAD+ + D-erythro-3-Methylmalate  (cytoplasm)
   Genes: leuB

22. 2-methylmaleate hydratase (CITCIb), EC 4.2.1.35
   2-Methylmaleate + H2O <-> D-erythro-3-Methylmalate  (cytoplasm)
   Genes: leuC and leuD

23. (R)-citramalate synthase (CITMS), EC 2.3.1.182
   Acetyl-CoA + H2O + Pyruvate <-> (R)-2-Methylmalate + CoA  (cytoplasm)
   Genes: SC1C2.10

24. (R)-2-Methylmalate hydro-lyase (2-methylmaleate-forming) (CITCIa2), EC 4.2.1.35
   (R)-2-Methylmalate <-> 2-Methylmaleate + H2O  (cytoplasm)
   Genes: leuC and leuD